A human disease entry

Genes:
  PPP1R12A (protein phosphatase 1 regulatory subunit 12A)

Pathways:
  Focal adhesion (hsa04510)
  Vascular smooth muscle contraction (hsa04270)
  Oxytocin signaling pathway (hsa04921)

The disease described above: Genitourinary and/or brain malformation syndrome
KEGG disease H02523
Category: Congenital malformation

Genitourinary and/or brain malformation syndrome (GUBS) is caused by mutations in PPP1R12A. The brain abnormalities are variable. PPP1R12A encodes a component of myosin phosphatase, a key enzyme instrumental in the regulation of cell morphology and motility.

Classification:
  Human diseases in ICD-11 classification > 20 Developmental anomalies > Multiple developmental anomalies or syndromes > LD2Y  Other specified multiple developmental anomalies or syndromes

Cross-references:
  ICD-11: LD2Y
  OMIM: 618820

References:
  Alkhunaizi E and Chitayat D. PPP1R12A-Related Urogenital and/or Brain Malformation Syndrome GeneReviews (1993)
  Hughes JJ et al. Loss-of-Function Variants in PPP1R12A: From Isolated Sex Reversal to Holoprosencephaly Spectrum and Urogenital Malformations. Am J Hum Genet 106:121-128 (2020) doi:10.1016/j.ajhg.2019.12.004
